Organism: Mus musculus

Components:
Chd3 (UniProt B1AR17)
Hdac1 (Histone deacetylase 1, UniProt O09106), 2 copies
Hdac2 (Histone deacetylase 2, UniProt P70288)
Rbbp4 (Histone-binding protein RBBP4, UniProt Q60972)
Rbbp7 (Histone-binding protein RBBP7, UniProt Q60973)
Chd4 (ATP-dependent chromatin remodeler CHD4, UniProt Q6PDQ2)
Gatad2a (Transcriptional repressor p66 alpha, UniProt Q8CHY6)
Mta1 (Metastasis-associated protein MTA1, UniProt Q8K4B0), 2 copies
Gatad2b (Transcriptional repressor p66-beta, UniProt Q8VHR5)
Mta3 (Metastasis-associated protein MTA3, UniProt Q924K8)
Mta2 (Metastasis-associated protein MTA2, UniProt Q9R190)
Mbd2 (Methyl-CpG-binding domain protein 2, UniProt Q9Z2E1)

EC: 3.5.1.98, 3.6.4.12
Rhea reactions: RHEA :13065, RHEA:58196
Evidence: biological system reconstruction evidence based on inference from background scientific knowledge used in manual assertion (ECO:0005547)
References: PMID 27098840, PMID 25123934, PMID 23340908, PMID 21734722, PMID 23791785, PMID 16428440, PMID 24920672

Complex: MBD2/NuRD nucleosome remodeling and deacetylase complex
Complex Portal accession: CPX-953
Also called: Mi-2/NuRD complex; nucleosome remodeling and deacetylase complex; Mi-2 complex

Corepressor complex that couples histone deacetylase and ATP-dependent chromatin remodeling activities. It regulates the higher-order structure of chromatin, making chromatin more compact by removing acetyl groups from nucleosomes, and has important roles in the regulation of gene expression and DNA damage repair. The core of the complex is composed of six groups of proteins, each one with several paralogues (Hdac1/2, Mta1/2/3, Rbbp4/7, Gatad2a/b, Mbd2, and Chd3/4). Combinatorial assembly of these isoforms contributes to the targeting and function of the complex. It is currently not known whether Gatad2a/Gatad2b, Rbbp4/Rbbp7, and Mta1/Mta2/Mta3 form heterodimers/trimers or mutually exclusive homodimers/trimers. The Chd3/4 ATPase, utilizes energy derived from hydrolysis of ATP for DNA sliding and repositioning of nucleosomes. The second catalytic subunit, Hdac1/2 (histone deacetylase), deacetylates acetylated lysine residues of histone and non-histone proteins. This dual enzymatic activity is proposed to be important for the efficient formation of heterochromatin with densely packed hypoacetylated nucleosomes and the rapid termination of gene transcription. In addition to the well-described core subunits, a large number of proteins have been reported to interact with the NuRD complex, like Doc1 (O35207), Kpna2 (P52293), Zmynd8 (A2A484), Znf512b/532/592/687(Q6PHP4, Q6NXK2 , Q8BHZ4, Q9D2D7), Sall4 (Q8BX22), Prmt5 (Q8CIG8), Mep50 (Q99J09). They also contribute to dictate the different biological functions of the NuRD complex.

Properties: Rbbp4 and Rbbp7 interactions with the NuRD complex are salt-stable but detergent-sensitive and they partially dissociate from the NuRD complex in a subunit exchange assay, suggesting that they have a dynamic role in the complex. The Hdac1:Mta1 dimer recruits four molecules of Rbbp4/7 to the NuRD complex.

Gene Ontology: core promoter sequence-specific DNA binding (GO:0001046); damaged DNA binding (GO:0003684); DNA damage sensor activity (GO:0140612); NuRD complex (GO:0016581); positive regulation of transcription, DNA-templated (GO:0045893); ATP binding (GO:0005524); histone deacetylase activity (GO:0004407); double-stranded methylated DNA binding (GO:0010385); histone binding (GO:0042393); DNA-dependent ATPase activity (GO:0008094); chromatin remodeling (GO:0006338); DNA helicase activity (GO:0003678); ATPase-dependent chromatin remodeler activity (GO:0140658)